A pathway curated in 129 organisms.

Sub-pathway: isocitrate from oxaloacetate
Step 1 of 2:
- Citrate synthase, glyoxysomal (EC 2.3.3.16), 1 protein: oxaloacetate + acetyl-CoA + H2O = citrate + CoA + H(+)

Sub-pathway: (S)-malate from isocitrate
Step 1 of 2:
- Isocitrate lyase (EC 4.1.3.1), 24 proteins: D-threo-isocitrate = glyoxylate + succinate
- Isocitrate lyase (EC 4.1.3.1, 4.1.3.30), 21 proteins: D-threo-isocitrate = glyoxylate + succinate; (2S,3R)-3-hydroxybutane-1,2,3-tricarboxylate = pyruvate + succinate
- Isocitrate lyase 2 (EC 4.1.3.1), 3 proteins: D-threo-isocitrate = glyoxylate + succinate
- Isocitrate lyase 1 (EC 4.1.3.1), 2 proteins: D-threo-isocitrate = glyoxylate + succinate
- Isocitrate lyase 1 (EC 4.1.3.1, 4.1.3.30), 2 proteins: D-threo-isocitrate = glyoxylate + succinate; (2S,3R)-3-hydroxybutane-1,2,3-tricarboxylate = pyruvate + succinate
- Isocitrate lyase 2 (EC 4.1.3.1, 4.1.3.30), 1 protein: D-threo-isocitrate = glyoxylate + succinate; (2S,3R)-3-hydroxybutane-1,2,3-tricarboxylate = pyruvate + succinate
- Bifunctional glyoxylate cycle protein (EC 4.1.3.1, 2.3.3.9), 1 protein: D-threo-isocitrate = glyoxylate + succinate; glyoxylate + acetyl-CoA + H2O = (S)-malate + CoA + H(+)
Step 2 of 2:
- Malate synthase G (EC 2.3.3.9), 80 proteins: glyoxylate + acetyl-CoA + H2O = (S)-malate + CoA + H(+)
- Malate synthase, glyoxysomal (EC 2.3.3.9), 12 proteins: glyoxylate + acetyl-CoA + H2O = (S)-malate + CoA + H(+)
- Malate synthase (EC 2.3.3.9), 8 proteins: glyoxylate + acetyl-CoA + H2O = (S)-malate + CoA + H(+)
- Malate synthase 1 (EC 2.3.3.9), 2 proteins: glyoxylate + acetyl-CoA + H2O = (S)-malate + CoA + H(+)
- Malate synthase A (EC 2.3.3.9), 1 protein: glyoxylate + acetyl-CoA + H2O = (S)-malate + CoA + H(+)
- Bifunctional glyoxylate cycle protein (EC 4.1.3.1, 2.3.3.9), 1 protein: D-threo-isocitrate = glyoxylate + succinate; glyoxylate + acetyl-CoA + H2O = (S)-malate + CoA + H(+)
- Malate synthase G 1 (EC 2.3.3.9), 1 protein: glyoxylate + acetyl-CoA + H2O = (S)-malate + CoA + H(+)
- Malate synthase G 2 (EC 2.3.3.9), 1 protein: glyoxylate + acetyl-CoA + H2O = (S)-malate + CoA + H(+)

Pathway: glyoxylate cycle (carbohydrate metabolism).
